MNXR205848: reaction in the MetaNetX namespace

Reaction: indinavir (MNXM57307) [side 1] = indinavir (MNXM57307) [side 2]
Mass and charge balanced. Transport between compartments.
Compounds:
- indinavir (MNXM57307; chebi:44032), C36H47N5O4, charge 0, SMILES CC(C)(C)NC(=O)[C@@H]1CN(CC2=CC=CN=C2)CCN1C[C@@H](O)C[C@@H](CC1=CC=CC=C1)C(=O)N[C@H]1C2=CC=CC=C2C[C@H]1O

The same reaction in each source database:
- VMH INVte: Indinavir [cytosol] => Indinavir [extracellular]
- VMH INVtepp: Indinavir [cytosol] => Indinavir [periplasm]
- VMH INVtex: Indinavir [extracellular] => Indinavir [periplasm]
